Pectin degradation in Yersinia pseudotuberculosis serotype O:1b (strain IP 31758)

Class: Glycan metabolism

Sub-pathway: 2-dehydro-3-deoxy-D-gluconate from pectin
Step 4 of 5: 4-deoxy-L-threo-5-hexosulose-uronate ketol-isomerase, gene kduI (YpsIP31758_1694), UniProt A7FHE3, EC 5.3.1.17
  5-dehydro-4-deoxy-D-glucuronate = 3-deoxy-D-glycero-2,5-hexodiulosonate [RHEA:23896]
  Cofactors: Zn(2+)
  Evidence for the pathway: by sequence model
